Pathway figure: Diminished canonical Beta-catenin signaling during osteoblast differentiation contributes to osteopenia in progeria
Paper: Diminished canonical β-catenin signaling during osteoblast differentiation contributes to osteopenia in progeria. Ji Young Choi, et al. J Bone Miner Res. ;33(11):2059-2070. PMC7739562, F7
Possible Homo sapiens genes, matched automatically to the figure's text: CTNNB1, LEF1, RUNX2, GSK3B, APC

Caption: Progerin plays an inhibitory role in β-catenin signaling pathway and ultimately affects the downstream stages of osteogenesis.
